cirA
Escherichia coli K-12 MG1655, RegulonDB 14.5

Location: 2244778-2246769, reverse strand
Promoter sequences: the transcription start is the capital letter

Genes in order:
1. cirA (b2155): ferric catecholate outer membrane transporter CirA

Transcription units:
- cirA, from promoter cirAp2 (sigma70), start -173 from cirA, sequence tgacaaatcatgcggatataaaatttaacatttggattgataattgttatcgtttgcattAtcgttacgccgcaatcaaaa; activated by CRP-cyclic-AMP; repressed by [2Fe-2S] cluster, OmrA, OmrB. Strong evidence, PMID 3316180.
- cirA, from promoter cirAp1 (sigma70), start -160 from cirA, sequence ggatataaaatttaacatttggattgataattgttatcgtttgcattatcgttacgccgcAatcaaaaaaggctgacaaat; activated by CRP-cyclic-AMP; repressed by [2Fe-2S] cluster, OmrA, OmrB. Strong evidence, PMID 3316180.
